OptFlux repository model AraGEM: One carbon pool by folate (histidine)
Organism: Arabidopsis thaliana
1 reaction and 1 gene.

1. 10-Formyltetrahydrofolate:5'-phosphoribosyl-5-amino-4-imidazolecarboxamide formyltransferase, EC 2.1.2.3
   10-Formyltetrahydrofolate + 1-(5'-Phosphoribosyl)-5-amino-4-imidazolecarboxamide → Tetrahydrofolate + 1-(5'-Phosphoribosyl)-5-formamido-4-imidazolecarboxamide  (cytosol)
   Genes: AT2G35040